# ADP-glucose:D-glycerate 2-alpha-D-glucosyltransferase
KEGG reaction R09665

Equation:
ADP-glucose + D-Glycerate <=> 2-O-(alpha-D-Glucopyranosyl)-D-glycerate + ADP

Compounds:
* ADP (C00008, C10H15N5O10P2)
* D-Glycerate (C00258, C3H6O4)
* ADP-glucose (C00498, C16H25N5O15P2)
* 2-O-(alpha-D-Glucopyranosyl)-D-glycerate (C19792, C9H16O9)

Substrate-product pairs:
* ADP / ADP-glucose (RC00005)
* D-Glycerate / 2-O-(alpha-D-Glucopyranosyl)-D-glycerate (RC00397)

Enzymes:
* glucosylglycerate synthase (EC 2.4.1.268)

Cross-references:
* RHEA: 30926
